# CACNA1I-CATSPER2 complex

Organism: Homo sapiens
Source: CORUM
Cell line: HEK cells
Purification: coimmunoprecipitation; fluorescent resonance energy transfer
Reference: PMID 16740636

CatSper1 and CatSper2 can associate with and modulate the function of the Cav3.3 channel, which might be important in the regulation of sperm function.

Subunits (2):
- CACNA1I (calcium voltage-gated channel subunit alpha1 I): Voltage-dependent T-type calcium channel subunit alpha-1I
- CATSPER2 (cation channel sperm associated 2): Cation channel sperm-associated protein 2

Synonyms: Cav3.3-CATSPER2 complex
Functions: voltage-gated calcium channel activity; calcium ion transport; spermatogenesis
